MNXR158881: HMR 9602

Reaction: beta-alanine [side 1] + 3 Na(+) [side 1] + 2 chloride [side 1] = beta-alanine [side 2] + 3 Na(+) [side 2] + 2 chloride [side 2]
Mass and charge balanced. Transport between compartments.
Compounds:
- beta-alanine (MNXM144; chebi:57966), C3H7NO2, charge 0, SMILES [NH3+]CCC(=O)[O-]
- Na(+) (MNXM27; chebi:29101), Na, charge 1, SMILES [Na+]
- chloride (MNXM735978; chebi:17996), Cl, charge -1, SMILES [Cl-]

The same reaction in each source database:
- BiGG HMR_9602 (HMR 9602): Beta-Alanine [cytosol] + 2 Chloride [cytosol] + 3 Sodium [cytosol] = Beta-Alanine [extracellular] + 2 Chloride [extracellular] + 3 Sodium [extracellular]
- VMH HMR_9602: 3 Sodium [extracellular] + beta-alanine [extracellular] + 2 Chloride [extracellular] => 3 Sodium [cytosol] + beta-alanine [cytosol] + 2 Chloride [cytosol]
